Possible Homo sapiens genes, matched automatically to the figure's text: KEAP1, CUL3, MAF, NQO1

Caption: Schematic diagram shows that PLB regulates the Nrf2-mediated oxidative signaling pathway and its downstream proteins NQO1, GST, and HSP90 in SCC25 cells.Abbreviations: ROS, reactive oxygen species; GST, glutathione S-transferase.
Paper: Plumbagin suppresses epithelial to mesenchymal transition and stemness via inhibiting Nrf2-mediated signaling pathway in human tongue squamous cell carcinoma cells. Shu-Ting Pan, et al. Drug Des Devel Ther. 2015;9:5511-5551. PMC4599573, Figure 13
Pathway figure: Schematic diagram shows that PLB regulates the Nrf2-mediated oxidative signaling pathway and its downstream proteins NQO1, GST, and HSP90 in SCC25 cells.Abbreviations: ROS, reactive oxygen species; GST, glutathione S-transferase
